Regulon: hutP regulon
Organism: Bacillus subtilis 168
Source: SubtiWiki
transcriptional antiterminator
Regulator gene: transcriptional antiterminator
Function: regulation of histidine utilization
Locus: BSU_39340

Activated targets (6):
Operon hutP-hutH-hutU-hutI-hutG-hutM
  - hutP (BSU_39340), transcriptional antiterminator: antitermination
  - hutH (BSU_39350), histidase: antitermination
  - hutU (BSU_39360), urocanase: antitermination
  - hutI (BSU_39370), imidazolone-5-propionate hydrolase: antitermination
  - hutG (BSU_39380), formiminoglutamate hydrolase: antitermination
  - hutM (BSU_39390), histidine permease: antitermination
